Left side:
- L-serine [L-serine zwitterion] (outside): CHEBI:33384; formula C3H7NO3, charge 0; SMILES [NH3+][C@@H](CO)C(=O)[O-]
- L-alanine [L-alanine zwitterion] (inside): CHEBI:57972; formula C3H7NO2, charge 0; SMILES C[C@H]([NH3+])C(=O)[O-]
- Na(+) [sodium(1+)] (outside): CHEBI:29101; formula Na, charge 1; SMILES [Na+]
Right side:
- L-serine [L-serine zwitterion] (inside): CHEBI:33384; formula C3H7NO3, charge 0; SMILES [NH3+][C@@H](CO)C(=O)[O-]
- L-alanine [L-alanine zwitterion] (outside): CHEBI:57972; formula C3H7NO2, charge 0; SMILES C[C@H]([NH3+])C(=O)[O-]
- Na(+) [sodium(1+)] (inside): CHEBI:29101; formula Na, charge 1; SMILES [Na+]
Reaction SMILES (left to right): [NH3+][C@@H](CO)C(=O)[O-].C[C@H]([NH3+])C(=O)[O-].[Na+]>>[NH3+][C@@H](CO)C(=O)[O-].C[C@H]([NH3+])C(=O)[O-].[Na+]
Status: approved, transport across a membrane, chemically balanced.

Enzymes curated in Swiss-Prot (3 proteins, 3 organisms):
- Homo sapiens (Human): SLC1A4, Neutral amino acid transporter A (P43007; experimental; PMID:8910405)
- Bos taurus (Bovine): SLC1A4, Neutral amino acid transporter A (A2VDL4; by similarity)
- Mus musculus (Mouse): Slc1a4, Neutral amino acid transporter A (O35874; by similarity)

Literature: PMID:8910405

These participants make up RHEA:84359: L-serine(out) + L-alanine(in) + Na(+)(out) = L-serine(in) + L-alanine(out) + Na(+)(in)
